Pathway: Fe-Mo cofactor biosynthesis
Organism: Azotobacter vinelandii

Class: Cofactor biosynthesis

Member: FeMo cofactor biosynthesis protein NifB, gene nifB, UniProt P11067, EC 4.-.-.-
  Cofactors: [4Fe-4S] cluster
  Function: Involved in the biosynthesis of the iron-molybdenum cofactor (FeMo-co or M-cluster) found in the dinitrogenase enzyme of the nitrogenase complex in nitrogen-fixing microorganisms. NifB catalyzes the crucial step of radical SAM-dependent carbide insertion that occurs concomitant with the insertion of a 9th sulfur and the rearrangement/coupling of two [4Fe-4S] clusters into a [8Fe-9S-C] cluster, the precursor to the M-cluster.
  Evidence for the pathway: by similarity
Member: Nitrogenase iron-molybdenum cofactor biosynthesis protein NifE, gene nifE, UniProt P08293
  Function: This protein may play a role in the biosynthesis of the prosthetic group of nitrogenase (FeMo cofactor).
Member: Nitrogenase iron-molybdenum cofactor biosynthesis protein NifN, gene nifN, UniProt P10336
  Function: This protein may play a role in the biosynthesis of the prosthetic group of nitrogenase (FeMo cofactor).
